# Vudalimab (USAN)
KEGG drug D12186

[Properties]
Formula: C5593H8590N1492O1726S34
Exact mass: 125360.0765
Mol weight: 125437.28
Type: Peptide Bispecific antibody
Sequence: (Chain A) EIVLTQSPAT LSASPGERVT LTCRASQSVG NDVAWYQQKP GQAPRLLINY ASHRYTGVPD RFTGSGYGTE FTLTISSVQS EDFGVYYCQQ DFSSPRTFGG GTKVEIKGKP GSGKPGSGKP GSGKPGSEVQ LVESGGGLVK PGGSLRLSCV ASGFTFSNYW MNWVRQAPGK GLEWVAEIRL YSNNYATHYA ESVKGRFTIS RDDSKSTLYL QMNNLKTEDT GVYYCTRYYG NYGGYFDVWG RGTLVTVSSE PKSSDKTHTC PPCPAPPVAG PSVFLFPPKP KDTLMISRTP EVTCVVVDVK HEDPEVKFNW YVDGVEVHNA KTKPREEQYN STYRVVSVLT VLHQDWLNGK EYKCKVSNKA LPAPIEKTIS KAKGQPREPQ VYTLPPSREQ MTKNQVKLTC LVKGFYPSDI AVEWESNGQP ENNYKTTPPV LDSDGSFFLY SKLTVDKSRW QQGNVFSCSV LHEALHSHYT QKSLSLSPGK (Chain B) EVQLVESGGG LVKPGGSLRL SCAASGFTFS SYTMHWVRQA PGKGLEWVSF ISYDGNNKYY ADSVKGRFTI SRDNAKNSLY LQMNSLRAED TAVYYCARTG WLGPFDYWGQ GTLVTVSSAS TKGPSVFPLA PSSKSTSGGT AALGCLVKDY FPEPVTVSWN SGALTSGVHT FPAVLQSSGL YSLSSVVTVP SSSLGTQTYI CNVNHKPSDT KVDKKVEPKS CDKTHTCPPC PAPPVAGPSV FLFPPKPKDT LMISRTPEVT CVVVDVKHED PEVKFNWYVD GVEVHNAKTK PREEEYNSTY RVVSVLTVLH QDWLNGKEYK CKVSNKALPA PIEKTISKAK GQPREPQVYT LPPSREEMTK NQVSLTCDVS GFYPSDIAVE WESDGQPENN YKTTPPVLDS DGSFFLYSKL TVDKSRWEQG DVFSCSVLHE ALHSHYTQKS LSLSPGK (Chain C) EIVLTQSPGT LSLSPGERAT LSCRASQSVS SSYLAWYQQK PGQAPRLLIY GAFSRATGIP DRFSGSGSGT DFTLTISRLE PEDFAVYYCQ QYGSSPWTFG QGTKVEIKRT VAAPSVFIFP PSDEQLKSGT ASVVCLLNNF YPREAKVQWK VDNALQSGNS QESVTEQDSK DSTYSLSSTL TLSKADYEKH KVYACEVTHQ GLSSPVTKSF NRGEC (Disulfide bridge: A23-A88, A149-A225, A260-B227, A263-B230, A294-A354, A400-A458, B22-B96, B145-B201, B221-C215B261-B321, B367-B425, C23-C89, C135-C195)

[Efficacy]
Antineoplastic, Immunomodulator, Immune checkpoint inhibitor

[Targets]
PDCD1 (PD1, CD279)
CTLA4 (CD152)

[Pathways of the targets]
Cell adhesion molecule (CAM) interaction (hsa04514)
T cell receptor signaling pathway (hsa04660)

[Class]
Antineoplastic
DG02938  Immune checkpoint inhibitor

[Classification]
Drug groups > Antineoplastic > DG02938  Immune checkpoint inhibitor
Target-based classification of drugs > Cell surface molecules and ligands > Other cell surface molecules > Immune checkpoints > CTLA4 (CD152)
Target-based classification of drugs > Cell surface molecules and ligands > Other cell surface molecules > Immune checkpoints > PDCD1 (PD1, CD279)

[Comment]
Chain A: anti-PDCD1, Chain B: anti-CTLA4

[Cross-references]
CAS: 2329669-72-7
PubChem: 497620599
